Organism: Homo sapiens

Subunits:
Calreticulin (CALR, UniProt P27797). Molecular calcium-binding chaperone promoting folding, oligomeric assembly and quality control in the ER via the calreticulin/calnexin cycle. This lectin interacts transiently with almost all of the monoglucosylated glycoproteins that are synthesized in the ER. Interacts with the DNA-binding domain of NR3C1 and mediates its nuclear export
Putative ATP-dependent RNA helicase DHX30 (DHX30, UniProt Q7L2E3), EC 3.6.4.13. Required for optimal function of the zinc-finger antiviral protein ZC3HAV1 (By similarity). Associates with mitochondrial DNA.
Histone H2AX (H2AFX, UniProt P16104). Variant histone H2A which replaces conventional H2A in a subset of nucleosomes. Nucleosomes wrap and compact DNA into chromatin, limiting DNA accessibility to the cellular machineries which require DNA as a template. Histones thereby play a central role in transcription regulation, DNA repair, DNA replication and chromosomal stability. DNA accessibility is regulated via a complex set of post-translational modifications of histones, also called histone code, and nucleosome remodeling. Required for checkpoint-mediated arrest of cell cycle progression in response to low doses of ionizing radiation and for efficient repair of DNA double strand breaks (DSBs) specifically when modified by C-terminal phosphorylation.
Histone H2B type 3-B (HIST3H2BB, UniProt Q8N257). Core component of nucleosome. Nucleosomes wrap and compact DNA into chromatin, limiting DNA accessibility to the cellular machineries which require DNA as a template. Histones thereby play a central role in transcription regulation, DNA repair, DNA replication and chromosomal stability. DNA accessibility is regulated via a complex set of post-translational modifications of histones, also called histone code, and nucleosome remodeling.
Endoplasmic reticulum chaperone BiP (HSPA5, UniProt P11021), EC 3.6.4.10. Endoplasmic reticulum chaperone that plays a key role in protein folding and quality control in the endoplasmic reticulum lumen (PubMed:2294010, PubMed:23769672, PubMed:23990668, PubMed:28332555). Involved in the correct folding of proteins and degradation of misfolded proteins via its interaction with DNAJC10/ERdj5, probably to facilitate the release of DNAJC10/ERdj5 from its substrate (By similarity). Acts as a key repressor of the ERN1/IRE1-mediated unfolded protein response (UPR) (PubMed:1550958, PubMed:19538957). In the unstressed endoplasmic reticulum, recruited by DNAJB9/ERdj4 to the luminal region of ERN1/IRE1, leading to disrupt the dimerization of ERN1/IRE1, thereby inactivating ERN1/IRE1 (By similarity). Accumulation of misfolded protein in the endoplasmic reticulum causes release of HSPA5/BiP from ERN1/IRE1, allowing homodimerization and subsequent activation of ERN1/IRE1 (By similarity).
Nucleophosmin (NPM1, UniProt P06748). Involved in diverse cellular processes such as ribosome biogenesis, centrosome duplication, protein chaperoning, histone assembly, cell proliferation, and regulation of tumor suppressors p53/TP53 and ARF. Binds ribosome presumably to drive ribosome nuclear export. Associated with nucleolar ribonucleoprotein structures and bind single-stranded nucleic acids. Acts as a chaperonin for the core histones H3, H2B and H4. Stimulates APEX1 endonuclease activity on apurinic/apyrimidinic (AP) double-stranded DNA but inhibits APEX1 endonuclease activity on AP single-stranded RNA. May exert a control of APEX1 endonuclease activity within nucleoli devoted to repair AP on rDNA and the removal of oxidized rRNA molecules. In concert with BRCA2, regulates centrosome duplication. Regulates centriole duplication: phosphorylation by PLK2 is able to trigger centriole replication. Negatively regulates the activation of EIF2AK2/PKR and suppresses apoptosis through inhibition of EIF2AK2/PKR autophosphorylation.
Poly [ADP-ribose] polymerase 1 (PARP1, UniProt P09874), EC 2.4.2.30. Involved in the base excision repair (BER) pathway, by catalyzing the poly(ADP-ribosyl)ation of a limited number of acceptor proteins involved in chromatin architecture and in DNA metabolism. This modification follows DNA damages and appears as an obligatory step in a detection/signaling pathway leading to the reparation of DNA strand breaks. Mediates the poly(ADP-ribosyl)ation of APLF and CHFR. Positively regulates the transcription of MTUS1 and negatively regulates the transcription of MTUS2/TIP150. With EEF1A1 and TXK, forms a complex that acts as a T-helper 1 (Th1) cell-specific transcription factor and binds the promoter of IFN-gamma to directly regulate its transcription, and is thus involved importantly in Th1 cytokine production.

Enzyme or complex: H2AX complex I